IMP biosynthesis via de novo pathway in Chloroflexus aurantiacus (strain ATCC 29364 / DSM 637 / Y-400-fl)

Class: Purine metabolism

Sub-pathway: 5-amino-1-(5-phospho-D-ribosyl)imidazole-4-carboxamide from 5-amino-1-(5-phospho-D-ribosyl)imidazole-4-carboxylate
Step 1 of 2: Phosphoribosylaminoimidazole-succinocarboxamide synthase, gene purC (Chy400_1381), UniProt B9LC05, EC 6.3.2.6
  5-amino-1-(5-phospho-D-ribosyl)imidazole-4-carboxylate + L-aspartate + ATP = (2S)-2-[5-amino-1-(5-phospho-beta-D-ribosyl)imidazole-4-carboxamido]succinate + ADP + phosphate + 2 H(+) [RHEA:22628]
  Evidence for the pathway: by sequence model
